Participants:
- L-lysyl-glycine [Lys-Gly(1+)] (outside): CHEBI:191202; formula C8H18N3O3, charge 1; SMILES [NH3+]CCCC[C@H]([NH3+])C(=O)NCC(=O)[O-]
- L-lysyl-glycine [Lys-Gly(1+)] (inside): CHEBI:191202; formula C8H18N3O3, charge 1; SMILES [NH3+]CCCC[C@H]([NH3+])C(=O)NCC(=O)[O-]
Reaction SMILES (left to right): [NH3+]CCCC[C@H]([NH3+])C(=O)NCC(=O)[O-]>>[NH3+]CCCC[C@H]([NH3+])C(=O)NCC(=O)[O-]
Status: approved, transport across a membrane, chemically balanced.

Enzymes curated in Swiss-Prot (6 proteins, 6 organisms):
- Homo sapiens (Human): MFSD1, Lysosomal dipeptide transporter MFSD1 (Q9H3U5; experimental; PMID:38507452)
- Bos taurus (Bovine): MFSD1, Lysosomal dipeptide transporter MFSD1 (Q1JQC1; by similarity)
- Danio rerio (Zebrafish) (Brachydanio rerio): mfsd1, Lysosomal dipeptide transporter MFSD1 (Q32LQ6; by similarity)
- Gallus gallus (Chicken): MFSD1, Lysosomal dipeptide transporter MFSD1 (Q5ZIT9; by similarity)
- Mus musculus (Mouse): Mfsd1, Lysosomal dipeptide transporter MFSD1 (Q9DC37; by similarity)
- Pongo abelii (Sumatran orangutan) (Pongo pygmaeus abelii): MFSD1, Lysosomal dipeptide transporter MFSD1 (Q5R8G5; by similarity)

Literature: PMID:38507452

These participants make up RHEA:79407: L-lysyl-glycine(out) = L-lysyl-glycine(in)
Specific form of: L-lysyl-L-alpha-amino acid(out) = L-lysyl-L-alpha-amino acid(in) (RHEA:79387)
